Organism: Corynebacterium glutamicum (strain ATCC 13032 / DSM 20300 / JCM 1318 / BCRC 11384 / CCUG 27702 / LMG 3730 / NBRC 12168 / NCIMB 10025 / NRRL B-2784 / 534)

Sub-pathway: 7,8-dihydroneopterin triphosphate from GTP
Step 1 of 1: GTP cyclohydrolase 1, gene folE (Cgl2695), UniProt Q8NM84, EC 3.5.4.16
  GTP + H2O = 7,8-dihydroneopterin 3'-triphosphate + formate + H(+) [RHEA:17473]
  Evidence for the pathway: by sequence model

Pathway: 7,8-dihydroneopterin triphosphate biosynthesis (cofactor biosynthesis) in Corynebacterium glutamicum (strain ATCC 13032 / DSM 20300 / JCM 1318 / BCRC 11384 / CCUG 27702 / LMG 3730 / NBRC 12168 / NCIMB 10025 / NRRL B-2784 / 534).
